Organism: Porphyromonas gingivalis (strain ATCC BAA-308 / W83)

Sub-pathway: deamido-NAD(+) from nicotinate D-ribonucleotide
Step 1 of 1: Probable nicotinate-nucleotide adenylyltransferase, gene nadD (PG_0058), UniProt Q7MXU9, EC 2.7.7.18
  nicotinate beta-D-ribonucleotide + ATP + H(+) = deamido-NAD(+) + diphosphate [RHEA:22860]
  Function: Catalyzes the reversible adenylation of nicotinate mononucleotide (NaMN) to nicotinic acid adenine dinucleotide (NaAD).
  Evidence for the pathway: by sequence model

Pathway: NAD(+) biosynthesis (cofactor biosynthesis) in Porphyromonas gingivalis (strain ATCC BAA-308 / W83).
